# Straboviridae baseplate wedge protein
KEGG ortholog K21530
Symbol: gp25

Pathways:
  Virion - Bacteriophages T4 and T7 (map03259)

Functional classification:
  KEGG Orthology (KO) > Brite Hierarchies > Viral protein families > Viral proteins
  Viral proteins > dsDNA viruses (phages) > Escherichia phage

References:
  Taylor NM et al. Structure of the T4 baseplate and its function in triggering sheath contraction. Nature 533:346-52 (2016) PMID:27193680
